UTP15: innate immunity interactions
Curated in InnateDB. Organism: Homo sapiens.

- SUZ12 interacts with UTP15 (physical association). anti bait coimmunoprecipitation, epithelial cell, prostate gland, PMID 24457600; affinity chromatography technology, PMID 24457600